Organism: Arabidopsis thaliana
Source: AraCyc PMN 17

Reactions in order:
1. L-homocysteine + L-serine <=> H2O + L-cystathionine (EC 4.2.1.22)
   no enzyme is linked to this step in the database
   follows step 4
2. L-cystathionine + H2O => L-cysteine + 2-oxobutanoate + ammonium (EC 4.4.1.1)
   enzyme: cystathionine gamma-lyase, encoded by AT3G62130, AT5G26600, AT5G28030
3. O-succinyl-L-homoserine + L-cysteine <=> L-cystathionine + succinate + H+ (EC 2.5.1.48)
   enzyme: cystathionine gamma-synthase, encoded by AT1G33320
   enzyme: Cystathionine gamma-synthase 1, chloroplastic, encoded by AT3G01120
   follows step 1
4. L-cystathionine + H2O => L-homocysteine + pyruvate + ammonium (EC 4.4.1.13)
   enzyme: cystathionine β-lyase, encoded by AT3G57050; inhibited by (2S,3E)-2-amino-4-(2-aminoethoxy)but-3-enoate
   enzyme: cysteine-S-conjugate beta-lyase, encoded by AT4G23590
   enzyme: cystathionine beta-lyase, encoded by AT4G23600; evidence: PMID 12525491, 11351099, 11572481. Note: CORI3 has cystine-lyase activity based on in vitro assays using purified recombinant enzyme. However, this purified enzyme does not show any transaminase/aminotransferase activity using tyrosine, aspartate, alanine, or tryptophan together with 2-oxoglutarate as a substrate [PMID 12525491]. CORI3 transcript levels rise in response to salt [PMID 11351099] and jasmonic acid applications [PMID 11572481].
   enzyme: cystathionine beta-lyase, encoded by AT3G57050
   follows step 1

Genes (9): LCD, AT5G26600, DES1, AT1G33320, MTO1, CBL, AT4G23590, CORI3, AT1G55880

Pathway name: homocysteine and cysteine interconversion

Identifier: PWY-801
Pathway class: Interconversions
Linked pathways: L-cysteine -> L-cysteine biosynthesis I
References: PMID 10482527, 9409150

Summary:
Supporting evidence for this pathway in Arabidopsis thaliana col: Enzyme(s) that catalyzes one or more of the key reactions in this pathway were predicted in Arabidopsis thaliana col. Summary from MetaCyc: Transsulfuration pathways consist of reactions that allow the interconversion of L-homocysteine and L-cysteine via the intermediary formation of L-cystathionine. In enteric bacteria transsulfuration only occurs from L-cysteine to L-homocysteine. In mammalian cells it only occurs in the opposite direction, from L-homocysteine to L-cysteine. In Saccharomyces cerevisiae, plants, and some archaebacteria both transsulfuration routes exist, catalyzed by two different sets of enzymes [PMID 9409150].
